ATP:thiamine phosphotransferase
KEGG reaction R02134

Equation:
ATP + Thiamine <=> ADP + Thiamin monophosphate

Compounds:
* ATP (C00002, C10H16N5O13P3)
* ADP (C00008, C10H15N5O10P2)
* Thiamine (C00378, C12H17N4OS)
* Thiamin monophosphate (C01081, C12H18N4O4PS)

Substrate-product pairs:
* ATP / ADP (RC00002)
* Thiamine / Thiamin monophosphate (RC00017)

Pathways:
* Thiamine metabolism (map00730)
* Metabolic pathways (map01100)

Enzymes:
* thiamine kinase (EC 2.7.1.89)

Orthologs:
* thiamine kinase (thiK, K07251): E. coli thiK

Cross-references:
* RHEA: 12015
